Automatic matches of the figure's words to Homo sapiens gene names (unchecked): WNT3A, WNT2B, WNT10A, WNT11, WNT4, WNT9A, WNT10B, WNT5B, FZD4, FZD6, FZD7, APC, WNT8B, WNT16, CTNNB1, WNT8A, WNT5A, FZD2, AXIN2, WNT9B, FZD1, AXIN1, WNT6, FZD9, FZD8, WNT2, DVL1, FZD10, WNT3, WNT7B, FZD5, DVL3, DVL2, WNT1, WNT7A, FZD3

Caption: Figure 1. A new Wnt/β-catenin signaling model based on the study from Li et al. (A) In the absence of Wnt protein (Off State), the destruction complex (Axin, GSK3, CK1, APC and Dvl) resides in the cytoplasm, where it binds, phosphorylates, and ubiquitinates β-catenin by β-TrCP. The proteasome recycles the complex by degrading β-catenin. (B) In the presence of Wnt (On State), this protein induces the association of the intact complex with phosphorylated LRP. After binding to LRP, the destruction complex stills captures and phosphorylates β-catenin, but ubiquitination by β-TrCP is blocked. Newly synthesized β-catenin accumulates (Adapted from Clevers and Nusse).
Paper: Physiopathological aspects of the Wnt/β-catenin signaling pathway in the male reproductive system. Ana Paola G. Lombardi, et al. Spermatogenesis. 2013 Jan 1;3(1):e23181. PMC3644045
Pathway figure: Physiopathological aspects of the Wnt/Beta-catenin signaling pathway in the male reproductive system
